Compound: Neomenthyl acetate
KEGG compound C16825

## Properties
* Formula: C12H22O2
* Exact mass: 198.1620
* Mol weight: 198.30

## Reactions
* Acetyl-CoA + (+)-Neomenthol <=> CoA + Neomenthyl acetate (R08531, EC 2.3.1.69)

## Classification
* Phytochemical compounds > Terpenoids > Monoterpenoids (C10) > Cyclic monoterpenes

## Cross-references
* PubChem: 96023349
* ChEBI: 80758
* J-GLOBAL: J192.049I
